Canonical Glycolysis (Human)
Organism: Homo sapiens
Type: Gene Ontology causal activity model
Gene products: ALDOA, ENO1, GAPDH, GPI, HK1, PGAM1, PGK1, PKM, TPI1

Activities:
1. glucokinase activity, enabled by HK1 [sequence similarity: GO_REF:0000024]
   D-glucopyranose (located in cytosol) => alpha-D-glucose 6-phosphate(2-) (located in cytosol) + beta-D-glucose 6-phosphate(2-) (located in cytosol) [GO_REF:0000024]
   occurs in: cytosol [GO_REF:0000044]
   part of: glycolytic process [GO_REF:0000107]
2. glucose-6-phosphate 1-epimerase activity, enabled by GPI [sequence similarity: GO_REF:0000024]
   beta-D-glucose 6-phosphate(2-) (located in cytosol) => alpha-D-glucose 6-phosphate(2-) (located in cytosol) [SGD:S000000400]
   occurs in: cytosol [GO_REF:0000033]
   part of: glucose 6-phosphate metabolic process [GO_REF:0000024]
3. glucose-6-phosphate isomerase activity, enabled by GPI [direct assay: PMID 28803808]
   alpha-D-glucose 6-phosphate(2-) (located in cytosol) => beta-D-fructofuranose 6-phosphate(2-) (located in cytosol) [PMID 28803808]
   occurs in: cytosol [GO_REF:0000033]
   part of: glycolytic process [GO_REF:0000107]
4. 6-phosphofructokinase activity, enabled by 6-phosphofructokinase complex [mutant phenotype: PMID 6227635, PMID 6444532]
   beta-D-fructofuranose 6-phosphate(2-) (located in cytosol) => beta-D-fructofuranose 1,6-bisphosphate(4-) (located in cytosol) [PMID 6227635, PMID 6444532]
   occurs in: cytosol [PMID 16780588]
   part of: glycolytic process [PMID 6227635]
5. fructose-bisphosphate aldolase activity, enabled by ALDOA [direct assay: PMID 14766013]
   beta-D-fructofuranose 1,6-bisphosphate(4-) (located in cytosol) => D-glyceraldehyde 3-phosphate(2-) (located in cytosol) + glycerone phosphate(2-) (located in cytosol) [PMID 14766013]
   occurs in: cytosol [GO_REF:0000033]
   part of: glycolytic process [PMID 14766013]
6. triose-phosphate isomerase activity, enabled by TPI1 [direct assay: PMID 18562316]
   glycerone phosphate(2-) (located in cytosol) => D-glyceraldehyde 3-phosphate(2-) (located in cytosol) [PMID 18562316]
   occurs in: cytosol [GO_REF:0000033]
   part of: glycolytic process [GO_REF:0000107]
7. glyceraldehyde-3-phosphate dehydrogenase (NAD+) (phosphorylating) activity, enabled by GAPDH [author statement without traceable support: PMID 3170585]
   D-glyceraldehyde 3-phosphate(2-) (located in cytosol) => 3-phosphonato-D-glyceroyl phosphate(4-) (located in cytosol) [PMID 3170585]
   occurs in: cytosol [GO_REF:0000024]
   part of: glycolytic process [PMID 3170585]
8. phosphoglycerate kinase activity, enabled by PGK1 [sequence similarity: GO_REF:0000024]
   3-phosphonato-D-glyceroyl phosphate(4-) (located in cytosol) => 3-phosphonato-D-glycerate(3-) (located in cytosol) [GO_REF:0000024]
   occurs in: cytosol [PMID 36849569]
   part of: glycolytic process [GO_REF:0000117]
9. phosphoglycerate mutase activity, enabled by PGAM1 [direct assay: PMID 23653202]
   3-phosphonato-D-glycerate(3-) (located in cytosol) => 2-phosphonato-D-glycerate(3-) (located in cytosol) [PMID 23653202]
   occurs in: cytosol [PMID 12189148]
   part of: glycolytic process [PMID 12189148]
10. phosphopyruvate hydratase activity, enabled by ENO1 [direct assay: PMID 29775581]
   2-phosphonato-D-glycerate(3-) (located in cytosol) => phosphonatoenolpyruvate (located in cytosol) [PMID 29775581]
   occurs in: cytosol [GO_REF:0000052]
   part of: glycolytic process [PMID 29775581]
11. pyruvate kinase activity, enabled by PKM [direct assay: PMID 20847263]
   phosphonatoenolpyruvate (located in cytosol) => pyruvate (located in cytosol) [PMID 20847263]
   occurs in: cytosol [PMID 2813362]
   part of: glycolytic process [GO_REF:0000107]